UDP-D-galactose + G00077 <=> UDP + iso-nLc8Cer
KEGG reaction R06021

Equation:
UDP-D-galactose + G00077 <=> UDP + iso-nLc8Cer

Pathways:
Glycosphingolipid biosynthesis - lacto and neolacto series (map00601)
Metabolic pathways (map01100)

Enzymes:
(EC 2.4.1.-)
